folpet
Sus scrofa, Comparative Toxicogenomics Database, MeSH C005020

Effects on cell and tissue processes:
- folpet results in decreased pyruvate dehydrogenase activity, in Heart (PMID 10561079)
